synpo2lb (ZFIN:ZDB-GENE-090828-5)
GO-CAM causal activity model. Organism: Danio rerio.

Annotated activities:
- synpo2lb acts causally upstream of or within cardiac muscle tissue development [PMID 20215401]
- synpo2lb acts causally upstream of or within skeletal muscle tissue development [PMID 20215401]